# Plekha8, pleckstrin homology domain containing, family A (phosphoinositide binding specific) member 8 (Mus musculus)

Lipid-related gene in the LIPID MAPS Proteome Database (LMP003623). Gene ID 231999. UniProt Q80W71.

Synonyms: 6330400G01; AA517676; BC052360; Fapp-2; Fapp2
Alternate names: pleckstrin homology domain-containing family A member 8; PH domain-containing family A member 8; phosphoinositol 4-phosphate adapter protein 2; phosphatidylinositol-four-phosphate adapter protein 2
Map Location: 6 B3 6
Function: Cargo transport protein that is required for apical transport from the trans-Golgi network (TGN). Transports AQP2 from the trans-Golgi network (TGN) to sites of AQP2 phosphorylation. Mediates the non-vesicular transport of glucosylceramide (GlcCer) from the trans-Golgi network (TGN) to the plasma membrane and plays a pivotal role in the synthesis of complex glycosphingolipids. Binding of both phosphatidylinositol 4- phosphate (PIP) and ARF1 are essential for the GlcCer transfer ability. Also required for primary cilium formation, possibly by being involved in the transport of raft lipids to the apical membrane, and for membrane tubulation (By similarity). {ECO:0000250}.
Similarity: Contains 1 PH domain. {ECO:0000255 PROSITE- ProRule:PRU00145}.
Subcellular Location: Cytoplasm {ECO:0000250}. Golgi apparatus, trans-Golgi network membrane {ECO:0000250}. Membrane {ECO:0000250}; Peripheral membrane protein {ECO:0000250}. Note=Mainly localized to the trans-Golgi network (TGN) but also found at the rims of Golgi cisternae. Associates with ARF1 at Golgi apparatus membranes (By similarity). {ECO:0000250}.
Subunit: Homodimer. Interacts with ARF1; the interaction together with phosphatidylinositol 4-phosphate binding is required for FAPP2 GlcCer transfer ability. {ECO:0000250}.
GO function: ceramide binding (ISS); glycolipid binding (ISS); glycolipid transporter activity (ISS); phosphatidylinositol-4-phosphate binding (ISS)
GO process: ER to Golgi ceramide transport (ISS); lipid transport (ISS)
GO component: membrane (IEA); trans-Golgi network (ISS)
Domains: Glycolipid transfer protein domain; Pleckstrin homology domain; Pleckstrin homology-like domain